PARP10 (poly(ADP-ribose) polymerase family member 10)
Homo sapiens, CollecTRI

Content: signed transcription factor to target gene interactions collected from curated and text-mined resources

Repressed targets (2):
- CXCL8 (C-X-C motif chemokine ligand 8): GOA; PMID 23575687
- NFKBIA (NFKB inhibitor alpha): GOA; PMID 23575687
